Subunit: CDC73
Organism: Homo sapiens

Complexes listed under this subunit:
1. CDC73 x2 [PDB; PDB:5ydf]
2. Paf1: CDC73, CTR9, PAF1, LEO1, RTF1 [Compleat; PMID 11927560]
3. HT_DM_Cluster154: CDC73, CTR9, PAF1, SKIC8 [Compleat; PMID 22036573]
4. Cdc73/Paf1 complex: PEX2, CDC73, CTR9, PAF1, LEO1 [Compleat; PMID 16307923, 18987311]
5. Cdc73p/Paf1p complex: CDC73, CTR9, PAF1, LEO1, RTF1, CNOT6L, CNOT6 [Compleat; PMID 11884586]
6. Paf complex: CDC73, CTR9, PAF1, LEO1, SKIC8 [CORUM, Compleat, SPIKE, hu.MAP2; PMID 16307923, 16024656]
7. PAF1C: CDC73, CTR9, PAF1, LEO1, RTF1, SKIC8 [ComplexPortal, SIGNOR; PMID 33811920, 14755292, 20178742; PDB:4M6T]